YNCG0046W (SGD:S000006750)
GO-CAM causal activity model. Organism: Saccharomyces cerevisiae S288C.

Annotated activities:
- YNCG0046W acts in regulation of translation in response to stress [direct assay: PMID 27609601]
- YNCG0046W acts in translational elongation [curator inference: PMID 9023104]
- YNCG0046W has ribosome binding [direct assay: PMID 27609601]
- YNCG0046W has translation repressor activity [direct assay: PMID 27609601]
- YNCG0046W has triplet codon-amino acid adaptor activity [match to sequence model: PMID 9023104]
Other statements:
- YNCG0046W (located in cytosol) [curator inference: PMID 9023104]